L-histidine biosynthesis in Burkholderia pseudomallei (strain 1710b)

Class: Amino-acid biosynthesis

Sub-pathway: L-histidine from 5-phospho-alpha-D-ribose 1-diphosphate
Step 1 of 9: ATP phosphoribosyltransferase, gene hisG (BURPS1710b_3694), UniProt Q3JMZ5, EC 2.4.2.17
  1-(5-phospho-beta-D-ribosyl)-ATP + diphosphate = 5-phospho-alpha-D-ribose 1-diphosphate + ATP [RHEA:18473]
  Location: Cytoplasm
  Evidence for the pathway: by sequence model
Step 1 of 9: ATP phosphoribosyltransferase regulatory subunit, gene hisZ (BURPS1710b_2345), UniProt Q3JRR3
  Location: Cytoplasm
  Function: Required for the first step of histidine biosynthesis. May allow the feedback regulation of ATP phosphoribosyltransferase activity by histidine.
  Evidence for the pathway: by sequence model
Step 2 of 9: Phosphoribosyl-ATP pyrophosphatase, gene hisE (BURPS1710b_3685), UniProt Q3JN04, EC 3.6.1.31
  1-(5-phospho-beta-D-ribosyl)-ATP + H2O = 1-(5-phospho-beta-D-ribosyl)-5'-AMP + diphosphate + H(+) [RHEA:22828]
  Location: Cytoplasm
  Evidence for the pathway: by sequence model
Step 3 of 9: Phosphoribosyl-AMP cyclohydrolase, gene hisI (BURPS1710b_3686), UniProt Q3JN03, EC 3.5.4.19
  1-(5-phospho-beta-D-ribosyl)-5'-AMP + H2O = 1-(5-phospho-beta-D-ribosyl)-5-[(5-phospho-beta-D-ribosylamino)methylideneamino]imidazole-4-carboxamide [RHEA:20049]
  Cofactors: Mg(2+), Zn(2+)
  Location: Cytoplasm
  Function: Catalyzes the hydrolysis of the adenine ring of phosphoribosyl-AMP.
  Evidence for the pathway: by sequence model
Step 4 of 9: 1-(5-phosphoribosyl)-5-[(5-phosphoribosylamino)methylideneamino] imidazole-4-carboxamide isomerase, gene hisA (BURPS1710b_3688), UniProt Q3JN01, EC 5.3.1.16
  1-(5-phospho-beta-D-ribosyl)-5-[(5-phospho-beta-D-ribosylamino)methylideneamino]imidazole-4-carboxamide = 5-[(5-phospho-1-deoxy-D-ribulos-1-ylimino)methylamino]-1-(5-phospho-beta-D-ribosyl)imidazole-4-carboxamide [RHEA:15469]
  Location: Cytoplasm
  Evidence for the pathway: by sequence model
Step 5 of 9: Imidazole glycerol phosphate synthase subunit HisF, gene hisF (BURPS1710b_3687), UniProt Q3JN02, EC 4.3.2.10
  5-[(5-phospho-1-deoxy-D-ribulos-1-ylimino)methylamino]-1-(5-phospho-beta-D-ribosyl)imidazole-4-carboxamide + L-glutamine = D-erythro-1-(imidazol-4-yl)glycerol 3-phosphate + 5-amino-1-(5-phospho-beta-D-ribosyl)imidazole-4-carboxamide + L-glutamate + H(+) [RHEA:24793]
  Location: Cytoplasm
  Evidence for the pathway: by sequence model
Step 5 of 9: Imidazole glycerol phosphate synthase subunit HisH, gene hisH (BURPS1710b_3689), UniProt Q3JN00, EC 4.3.2.10, 3.5.1.2
  5-[(5-phospho-1-deoxy-D-ribulos-1-ylimino)methylamino]-1-(5-phospho-beta-D-ribosyl)imidazole-4-carboxamide + L-glutamine = D-erythro-1-(imidazol-4-yl)glycerol 3-phosphate + 5-amino-1-(5-phospho-beta-D-ribosyl)imidazole-4-carboxamide + L-glutamate + H(+) [RHEA:24793]
  L-glutamine + H2O = L-glutamate + NH4(+) [RHEA:15889]
  Location: Cytoplasm
  Function: IGPS catalyzes the conversion of PRFAR and glutamine to IGP, AICAR and glutamate. The HisH subunit catalyzes the hydrolysis of glutamine to glutamate and ammonia as part of the synthesis of IGP and AICAR. The resulting ammonia molecule is channeled to the active site of HisF.
  Evidence for the pathway: by sequence model
Step 6 of 9: Imidazoleglycerol-phosphate dehydratase, gene hisB (BURPS1710b_3691), UniProt Q3JMZ8, EC 4.2.1.19
  D-erythro-1-(imidazol-4-yl)glycerol 3-phosphate = 3-(imidazol-4-yl)-2-oxopropyl phosphate + H2O [RHEA:11040]
  Location: Cytoplasm
  Evidence for the pathway: by sequence model
Step 7 of 9: Histidinol-phosphate aminotransferase 1, gene hisC1 (BURPS1710b_0750), UniProt Q3JW89, EC 2.6.1.9
  L-histidinol phosphate + 2-oxoglutarate = 3-(imidazol-4-yl)-2-oxopropyl phosphate + L-glutamate [RHEA:23744]
  Cofactors: pyridoxal 5'-phosphate
  Evidence for the pathway: by sequence model
Step 7 of 9: Histidinol-phosphate aminotransferase 2, gene hisC2 (BURPS1710b_3692), UniProt Q3JMZ7, EC 2.6.1.9
  L-histidinol phosphate + 2-oxoglutarate = 3-(imidazol-4-yl)-2-oxopropyl phosphate + L-glutamate [RHEA:23744]
  Cofactors: pyridoxal 5'-phosphate
  Evidence for the pathway: by sequence model
Step 9 of 9: Histidinol dehydrogenase, gene hisD (BURPS1710b_3693), UniProt Q3JMZ6, EC 1.1.1.23
  L-histidinol + 2 NAD(+) + H2O = L-histidine + 2 NADH + 3 H(+) [RHEA:20641]
  Cofactors: Zn(2+)
  Function: Catalyzes the sequential NAD-dependent oxidations of L-histidinol to L-histidinaldehyde and then to L-histidine.
  Evidence for the pathway: by sequence model
